MSX2: pathway-derived functional interactions
Reactome functional interaction network. Organism: Homo sapiens.

MSX2 inhibits (-) and is acted on by [activation, inhibition] DLX5.
MSX2 is acted on by [expression control] BATF, BCL11A, CTBP2, EP300, MEF2A, MEF2C, PAX5, SP1, SPI1, SUZ12, TCF12.
MSX2 is functionally linked, without direction, to [same reaction] CBFB, NKX3-2, RUNX2.